One subsystem of OptFlux repository model iVS941, a genome-scale metabolic model of Methanosarcina acetivorans C2A: 18 reactions and 23 genes.
The model file names no subsystems; reactions are grouped by the subsystem or pathway that their identifiers have in BiGG, VMH, KEGG or MetaCyc, so a group may be only a fragment of its pathway.

reaction | equation | compartment | EC | gene rule | PMID
Alanyl tRNA synthetase | L Alanine + ATP + tRNA Ala R → L Alanyl tRNA Ala + AMP + Diphosphate | cytosol | 6.1.1.7 | alaS [MA0194] or alaXM [MA2014] | -
Arginyl tRNA synthetase | L Arginine + ATP + tRNA Arg R → AMP + L Arginyl tRNA Arg + Diphosphate | cytosol | 6.1.1.19 | argS [MA0043] | -
Aspartyl tRNA synthetase | L Aspartate + ATP + tRNA Asp R → AMP + L Aspartyl tRNA Asp + Diphosphate | cytosol | 6.1.1.12, 6.1.1.23 | aspS [MA1684] | -
Cysteinyl tRNA synthetase | ATP + L Cysteine + tRNA Cys R → AMP + L Cysteinyl tRNA Cys + Diphosphate | cytosol | 6.1.1.15, 6.1.1.16 | cysS [MA0749] | -
Glycyl tRNA synthetase | ATP + Glycine + tRNA Gly R → AMP + Glycyl tRNA Gly + Diphosphate | cytosol | 6.1.1.14 | glyS [MA0097] | -
Histidyl tRNA synthetase | ATP + L Histidine + tRNA His R → AMP + L Histidyl tRNA His + Diphosphate | cytosol | 6.1.1.21 | hisS [MA0943] | -
Isoleucyl tRNA synthetase | ATP + L Isoleucine + tRNA Ile R → AMP + L Isoleucyl tRNA Ile + Diphosphate | cytosol | 6.1.1.5 | ileS [MA2431] or MA_RS15970 [MA3052] or MA_RS18880 [MA3621] | -
Leucyl tRNA synthetase | ATP + L Leucine + tRNA Leu R → AMP + L Leucyl tRNA Leu + Diphosphate | cytosol | 6.1.1.4 | leuS [MA1611] | -
Lysyl tRNA synthetase | ATP + L Lysine + tRNA Lys R → AMP + L Lysine tRNA Lys + Diphosphate | cytosol | 6.1.1.6 | lysS [MA0760] or aspS [MA1684] or lysS [MA0534] | -
Methionyl tRNA synthetase | ATP + L Methionine + tRNA Met R → AMP + L Methionyl tRNA Met + Diphosphate | cytosol | 6.1.1.10 | metG [MA4046] | -
Methionyl tRNA formyltransferase | 10 Formyltetrahydrofolate + L Methionyl tRNA Met → N Formylmethionyl tRNA + H + 5 6 7 8 Tetrahydrofolate | cytosol | 2.1.2.9 | MA_RS23905 [MA4583] or MA_RS23910 [MA4584] | -
Phenylalanyl tRNA synthetase | ATP + L Phenylalanine + tRNA Phe R → AMP + L Phenylalanyl tRNA Phe + Diphosphate | cytosol | 6.1.1.20 | (pheS [MA0171] and pheT [MA1956]) or (sepS [MA0090] and pheT [MA1956]) | -
Prolyl tRNA synthetase | ATP + L Proline + tRNA Pro R → AMP + Diphosphate + L Prolyl tRNA Pro | cytosol | 6.1.1.15 | proS [MA3886] | -
Seryl tRNA synthetase | ATP + L Serine + tRNA Ser R → AMP + Diphosphate + L Seryl tRNA Ser | cytosol | 6.1.1.11 | serS [MA4048] | -
Threonyl tRNA synthetase | ATP + L Threonine + tRNA Thr R → AMP + Diphosphate + L Threonyl tRNA Thr | cytosol | 6.1.1.3 | MA_RS15190 [MA2896] | -
Tryptophanyl tRNA synthetase | ATP + tRNA Trp R + L Tryptophan → AMP + Diphosphate + L Tryptophanyl tRNA Trp | cytosol | 6.1.1.2 | MA_RS00935 [MA0172] | -
tyrosyl tRNA synthetase | ATP + tRNA Tyr R + L Tyrosine → AMP + Diphosphate + L Tyrosyl tRNA Tyr | cytosol | 6.1.1.1 | MA_RS04250 [MA0815] | -
Valyl tRNA synthetase | ATP + tRNA Val R + L Valine → AMP + Diphosphate + L Valyl tRNA Val | cytosol | 6.1.1.9 | ileS [MA2431] or MA_RS15970 [MA3052] | -

Subsystem: tRNA charging